dTDP-beta-L-megosamine biosynthesis (MetaCyc pathway; reactions matched in BKMS-react)

- glucose-1-phosphate thymidylyltransferase (EC 2.7.7.24) [Escherichia coli K-12 rfbA, rffH; Bacillus subtilis subsp. subtilis str. 168 rmlA]; UTP-monosaccharide-1-phosphate uridylyltransferase (EC 2.7.7.64) [Arabidopsis thaliana USP]; UTP-glucose-1-phosphate uridylyltransferase (EC 2.7.7.9) [Homo sapiens UGP2; Mus musculus Ugp2; Saccharomyces cerevisiae S288C UGP1, YHL012W; Escherichia coli K-12 galF, galU; Arabidopsis thaliana GLCNAC1PUT2, UGP1, UGP2, UGP3; Bacillus subtilis subsp. subtilis str. 168 gtaB, yngB, ytdA]: dTTP + alpha-D-glucose 1-phosphate = diphosphate + dTDP-alpha-D-glucose
   note: natural substrates
   ids: KEGG R02328; MetaCyc DTDPGLUCOSEPP-RXN; SABIO-RK 2281,8935; BRENDA BR47871,BS426212
- dTDP-4-dehydro-6-deoxy-alpha-D-glucopyranose 2,3-dehydratase (EC 4.2.1.159); no enzyme assigned: dTDP-4-dehydro-6-deoxy-alpha-D-glucopyranose = dTDP-2,6-dideoxy-D-glycero-hex-2-enos-4-ulose + H2O
   note: natural substrates
   ids: KEGG R06428; MetaCyc RXN-12404; BRENDA BR51536
-  (EC 2.1.1): 2 S-Adenosyl-L-methionine + dTDP-3-amino-2,3,6-trideoxy-4-keto-D-glucose <=> 2 S-Adenosyl-L-homocysteine + dTDP-3-N,N-dimethylamino-2,3,6-trideoxy-4-keto-D-glucose
   note: natural substrates
   ids: MetaCyc RXN-13667
-  (EC 2.6.1): dTDP-3,4-dioxo-2,6-dideoxy-D-glucose + L-Glutamate <=> dTDP-3-amino-2,3,6-trideoxy-4-keto-D-glucose + 2-Oxoglutarate
   note: This transformation, believed to be catalyzed by the products of the evaB and evaC genes, has not been characterized yet |CITS: [20866105]|.; natural substrates
   ids: KEGG R06631; MetaCyc RXN-15233
-  (EC 1.1.1): dTDP-beta-L-megosamine + NADP+ = dTDP-3-N,N-dimethylamino-4-oxo-2,3,6-trideoxy-beta-L-glucose + NADPH + H+
   note: natural substrates
   ids: MetaCyc RXN-13660
- dTDP-glucose 4,6-dehydratase (EC 4.2.1.46) [Escherichia coli K-12 rfbB, rffG; Bacillus subtilis subsp. subtilis str. 168 rfbB]; UDP-glucose 4,6-dehydratase (EC 4.2.1.76) [Homo sapiens TGDS; Mus musculus Tgds; Arabidopsis thaliana RHM1, RHM2, RHM3]: dTDP-alpha-D-glucose = dTDP-4-dehydro-6-deoxy-alpha-D-glucose + H2O
   note: natural substrates
   ids: KEGG R06513; MetaCyc DTDPGLUCDEHYDRAT-RXN; SABIO-RK 2648,8948; BRENDA BR425
-  (EC SPONTANEOUS); dTDP-4-dehydro-6-deoxy-alpha-D-glucopyranose 2,3-dehydratase (EC 4.2.1.159): dTDP-2,6-dideoxy-D-glycero-hex-2-enos-4-ulose = dTDP-3,4-didehydro-2,6-dideoxy-alpha-D-glucose
   note: natural substrates
   ids: MetaCyc RXN-12943; BRENDA BR51537
-  (EC 5.1.3): dTDP-3-N,N-dimethylamino-2,3,6-trideoxy-4-keto-D-glucose <=> dTDP-3-N,N-dimethylamino-4-oxo-2,3,6-trideoxy-L-allose
   note: natural substrates
   ids: MetaCyc RXN-13659
Gene names in square brackets are Swiss-Prot proteins with that EC number.